MNXR176480: RXN-12667.c

Reaction: N(5)-acetyl-L-ornithine = L-ornithine
Not balanced or not checked.
EC numbers: 2.3.1.-

The same reaction in each source database:
- ModelSEED rxn23093 (RXN-12667.c): Ornithine = L-N-delta-acetylornithine
